(S)-reticuline biosynthesis I (MetaCyc pathway; reactions matched in BKMS-react)

- 3'-hydroxy-N-methyl-(S)-coclaurine 4'-O-methyltransferase (EC 2.1.1.116); (RS)-norcoclaurine 6-O-methyltransferase (EC 2.1.1.128): S-adenosyl-L-methionine + 3'-hydroxy-N-methyl-(S)-coclaurine = S-adenosyl-L-homocysteine + (S)-reticuline
   note: natural substrates
   ids: KEGG R03832; MetaCyc 2.1.1.116-RXN; BRENDA BR1437
- (RS)-1-benzyl-1,2,3,4-tetrahydroisoquinoline N-methyltransferase (EC 2.1.1.115); (S)-coclaurine-N-methyltransferase (EC 2.1.1.140): S-adenosyl-L-methionine + (S)-coclaurine = S-adenosyl-L-homocysteine + (S)-N-methylcoclaurine
   note: natural substrates
   ids: KEGG R04692; MetaCyc 2.1.1.140-RXN; BRENDA BR29467
- (RS)-norcoclaurine 6-O-methyltransferase (EC 2.1.1.128): S-adenosyl-L-methionine + (S)-norcoclaurine = S-adenosyl-L-homocysteine + (S)-coclaurine
   note: natural substrates
   ids: KEGG R05123; MetaCyc 2.1.1.128-RXN; BRENDA BS386680
- tyrosine decarboxylase (EC 4.1.1.25) [Arabidopsis thaliana TYRDC]; aromatic-L-amino-acid decarboxylase (EC 4.1.1.28) [Homo sapiens DDC; Mus musculus Ddc]: L-tyrosine = tyramine + CO2
   note: natural substrates
   ids: KEGG R00736; MetaCyc TYROSINE-DECARBOXYLASE-RXN; SABIO-RK 1099; BRENDA BR286
- aspartate transaminase (EC 2.6.1.1) [Homo sapiens GOT1L1, GOT1, GOT2; Mus musculus Got1l1, Got1, Got2; Saccharomyces cerevisiae S288C AAT2, AAT1; Escherichia coli K-12 aspC; Arabidopsis thaliana ASP1, ASP2, ASP3, ASP4, ASP5, PAT; Bacillus subtilis subsp. subtilis str. 168 aspB, yhdR]; alanine transaminase (EC 2.6.1.2) [Homo sapiens GPT, GPT2; Mus musculus Gpt, Gpt2; Saccharomyces cerevisiae S288C ALT1; Escherichia coli K-12 alaA, alaC; Arabidopsis thaliana ALAAT1, ALAAT2, GGAT1, GGAT2]; diiodotyrosine transaminase (EC 2.6.1.24); tryptophan transaminase (EC 2.6.1.27) [Arabidopsis thaliana ISS1, TAA1, TAR1, TAR2]; 2-aminoadipate transaminase (EC 2.6.1.39) [Homo sapiens AADAT; Mus musculus Aadat; Saccharomyces cerevisiae S288C ARO8]; branched-chain-amino-acid transaminase (EC 2.6.1.42) [Homo sapiens BCAT1, BCAT2; Mus musculus Bcat1, Bcat2; Saccharomyces cerevisiae S288C BAT1, BAT2; Escherichia coli K-12 ilvE; Arabidopsis thaliana BCAT1, BCAT2, BCAT3, BCAT5, BCAT6; Bacillus subtilis subsp. subtilis str. 168 ilvE, ilvK]; dihydroxyphenylalanine transaminase (EC 2.6.1.49); tyrosine transaminase (EC 2.6.1.5) [Homo sapiens TAT; Mus musculus Tat; Arabidopsis thaliana ISS1, TAT]; aromatic-amino-acid transaminase (EC 2.6.1.57) [Saccharomyces cerevisiae S288C ARO8, ARO9; Escherichia coli K-12 tyrB]; kynurenine-oxoglutarate transaminase (EC 2.6.1.7) [Homo sapiens AADAT, GOT2, KYAT1, KYAT3; Mus musculus Aadat, Got2, Kyat1, Kyat3; Saccharomyces cerevisiae S288C ARO9, BNA3]; glutamate-prephenate aminotransferase (EC 2.6.1.79) [Arabidopsis thaliana PAT]; histidinol-phosphate transaminase (EC 2.6.1.9) [Saccharomyces cerevisiae S288C HIS5; Escherichia coli K-12 hisC; Arabidopsis thaliana HISN6A, HISN6B; Bacillus subtilis subsp. subtilis str. 168 hisC]: L-tyrosine + 2-oxoglutarate = 4-hydroxyphenylpyruvate + L-glutamate
   note: natural substrates
   ids: KEGG R00734; MetaCyc TYROSINE-AMINOTRANSFERASE-RXN; SABIO-RK 1097; BRENDA BR47696
- no enzyme assigned; catechol oxidase (EC 1.10.3.1); L-tyrosine peroxygenase (EC 1.11.2.6); tyrosinase (EC 1.14.18.1) [Homo sapiens TYR; Mus musculus Tyr]: L-tyrosine + H2O2 = L-dopa + H2O
   note: natural substrates
   ids: KEGG R00031,R00731; MetaCyc RXN-21208,RXN-5861; SABIO-RK 1094,622; BRENDA BR50166,BR53064
- tyrosine 3-monooxygenase (EC 1.14.16.2) [Homo sapiens TH; Mus musculus Th]: tyramine + tetrahydrobiopterin + O2 = dopamine + 4a-hydroxytetrahydrobiopterin
   note: This specific details of this reaction are not known |CITS: [15937106]|.; natural substrates
   ids: MetaCyc RXN-9978; BRENDA BS417733
- N-methylcoclaurine 3'-monooxygenase (EC 1.14.14.102): (S)-N-methylcoclaurine + dioxygen + reduced [NADPH-hemoprotein reductase] = (S)-3'-hydroxy-N-methylcoclaurine + H2O + oxidized [NADPH-hemoprotein reductase]
   note: natural substrates, generic, protein
   ids: MetaCyc 1.14.13.71-RXN
- branched-chain-2-oxoacid decarboxylase (EC 4.1.1.72) [Saccharomyces cerevisiae S288C ARO10, PDC1, PDC5, PDC6, THI3]; indolepyruvate decarboxylase (EC 4.1.1.74) [Saccharomyces cerevisiae S288C ARO10, PDC1, PDC5, PDC6]; 4-hydroxyphenylpyruvate decarboxylase (EC 4.1.1.80) [Saccharomyces cerevisiae S288C ARO10]: 4-hydroxyphenylpyruvate = 4-hydroxyphenylacetaldehyde + CO2
   note: natural substrates
   ids: KEGG R03341; MetaCyc 4.1.1.80-RXN; BRENDA BR40592
- histidine decarboxylase (EC 4.1.1.22) [Homo sapiens HDC; Mus musculus Hdc]; tyrosine decarboxylase (EC 4.1.1.25) [Arabidopsis thaliana TYRDC]; aromatic-L-amino-acid decarboxylase (EC 4.1.1.28) [Homo sapiens DDC; Mus musculus Ddc]; phenylalanine decarboxylase (EC 4.1.1.53): L-dopa = dopamine + CO2
   note: natural substrates
   ids: KEGG R02080; MetaCyc RXN66-221; SABIO-RK 2090; BRENDA BR287
- (S)-norcoclaurine synthase (EC 4.2.1.78): 4-hydroxyphenylacetaldehyde + dopamine = (S)-norcoclaurine + H2O
   note: multi-step reaction; natural substrates, multi-step reaction
   ids: KEGG R04305; MetaCyc S-NORLAUDANOSOLINE-SYNTHASE-RXN; BRENDA BR455
Gene names in square brackets are Swiss-Prot proteins with that EC number.